Mutation-inactivated SIGMAR1 to Ca2+ -apoptotic pathway
KEGG network element N01151, Homo sapiens
Type: Variant

Definition
SIGMAR1* -> ITPR -> Ca2+ -- MCU -> Ca2+(mito) -- MPTP -> CYCS

Steps
1. SIGMAR1* activates ITPR (ITPR1, ITPR2, ITPR3).
2. ITPR leads to Ca2+ (Calcium cation).
3. Ca2+ is converted or moved to Ca2+(mito) (Calcium cation) by MCU.
4. Ca2+(mito) binds MPTP (VDAC1, VDAC2, VDAC3, SLC25A4, SLC25A5, SLC25A6, SLC25A31).
5. MPTP leads to CYCS.

Variants
10280v1 (SIGMAR1*)  SIGMAR1 mutation

Metabolites
Calcium cation (C00076)
Calcium cation (C00076)

Genes
SIGMAR1; sigma non-opioid intracellular receptor 1 (GeneID 10280)
ITPR1; inositol 1,4,5-trisphosphate receptor type 1 (GeneID 3708)
ITPR2; inositol 1,4,5-trisphosphate receptor type 2 (GeneID 3709)
ITPR3; inositol 1,4,5-trisphosphate receptor type 3 (GeneID 3710)
MCU; mitochondrial calcium uniporter (GeneID 90550)
VDAC1; voltage dependent anion channel 1 (GeneID 7416)
VDAC2; voltage dependent anion channel 2 (GeneID 7417)
VDAC3; voltage dependent anion channel 3 (GeneID 7419)
SLC25A4; solute carrier family 25 member 4 (GeneID 291)
SLC25A5; solute carrier family 25 member 5 (GeneID 292)
SLC25A6; solute carrier family 25 member 6 (GeneID 293)
SLC25A31; solute carrier family 25 member 31 (GeneID 83447)
CYCS; cytochrome c, somatic (GeneID 54205)

Network maps
Amyotrophic lateral sclerosis (nt06464)
Pathways of neurodegeneration (nt06466)

Pathways
Amyotrophic lateral sclerosis (hsa05014)

Diseases
Amyotrophic lateral sclerosis (ALS) (H00058)

References
Vollrath JT et al. Loss of function of the ALS protein SigR1 leads to ER pathology associated with defective autophagy and lipid raft disturbances. Cell Death Dis 5:e1290 (2014) doi:10.1038/cddis.2014.243
Prause J et al. Altered localization, abnormal modification and loss of function of Sigma receptor-1 in amyotrophic lateral sclerosis. Hum Mol Genet 22:1581-600 (2013) doi:10.1093/hmg/ddt008
Benarroch EE. Sigma-1 receptor and amyotrophic lateral sclerosis. Neurology 91:743-747 (2018) doi:10.1212/WNL.0000000000006347
